Regulon: BirA regulon
Species: Nitrosospira multiformis ATCC 25196
Database: RegPrecise 3
Biological process: Biotin biosynthesis
Effector: Biotin
Regulator family: BirA
Regulator locus tag: Nmul_A2082
Regulog: BirA - Various betaproteobacteria
Regulator type: Transcription factor
Regulation mode: repressor
Size: 6 genes in 2 operons
Method: comparative genomics reconstruction; positions are relative to the first gene's start codon

Regulated operons:
- bioB-bioF-bioH-bioC-bioD. Site: TAGTTCAAA-(14)-AATTGACAA at -164 (score 7.2). Genes: bioB (Nmul_A1129): Biotin synthase (EC 2.8.1.6); bioF (Nmul_A1130): 8-amino-7-oxononanoate synthase (EC 2.3.1.47); bioH (Nmul_A1131): Biotin synthesis protein bioH; bioC (Nmul_A1132): Biotin synthesis protein bioC; bioD (Nmul_A1133): Dethiobiotin synthetase (EC 6.3.3.3).
- COG1040. Site: TTGTCAATT-(14)-TTTGAACTA at 3 (score 7.2). Genes: COG1040 (Nmul_A1128): Competence protein F homolog, phosphoribosyltransferase domain; protein YhgH required for utilization of DNA as sole source of carbon and energy.
